A drug

[Properties]
- Formula: C22H23N3O4. HCl
- Exact mass: 429.1455
- Mol weight: 429.89

[Efficacy]
- Antineoplastic, Receptor tyrosine kinase inhibitor

[Diseases]
- Non-small cell lung cancer (EGFR mutation positive)
- Pancreatic cancer

[Targets]
- EGFR* [HSA_VAR:1956v2]

[Pathways of the targets]
- MAPK signaling pathway (hsa04010)
- ErbB signaling pathway (hsa04012)
- Pathways in cancer (hsa05200)
- Pancreatic cancer (hsa05212)
- Non-small cell lung cancer (hsa05223)

[Networks]
- Non-small cell lung cancer (nt06266)

[Metabolism]
- Enzyme: CYP3A4, CYP1A2

[Class]
- Antineoplastic
- DG01918  Tyrosine kinase inhibitor
- DG01917  Receptor tyrosine kinase inhibitor
- DG03162  EGFR inhibitor
- Metabolizing enzyme substrate
- DG01892  CYP1A2 substrate
- DG01633  CYP3A/CYP3A4 substrate
- DG02913  CYP3A4 substrate

Name of this drug: Erlotinib hydrochloride (JAN/USAN)
KEGG drug D04023
Also called: Tarceva (TN)

[Classification]
- Anatomical Therapeutic Chemical (ATC) classification > L ANTINEOPLASTIC AND IMMUNOMODULATING AGENTS > L01 ANTINEOPLASTIC AGENTS > L01E PROTEIN KINASE INHIBITORS > L01EB Epidermal growth factor receptor (EGFR) tyrosine kinase inhibitors > L01EB02 Erlotinib
- USP drug classification > Antineoplastics > Molecular Target Inhibitors > Epidermal Growth Factor Receptor Inhibitors > Erlotinib
- Therapeutic category of drugs in Japan > 4  Agents affecting cellular function > 42  Antineoplastics > 429  Miscellaneous > 4291  Other Antitumors
- Drug groups > Antineoplastic > DG01918  Tyrosine kinase inhibitor > DG01917  Receptor tyrosine kinase inhibitor > DG03162  EGFR inhibitor > DG00711  Erlotinib
- Drug groups > Metabolizing enzyme substrate > DG01892  CYP1A2 substrate > DG00711  Erlotinib
- Drug groups > Metabolizing enzyme substrate > DG01633  CYP3A/CYP3A4 substrate > DG02913  CYP3A4 substrate > DG00711  Erlotinib
- Drug classes > Antineoplastic > DG03162  EGFR inhibitor
- Target-based classification of drugs > Protein kinases > Receptor tyrosine kinases (RTK) > EGFR family > EGFR* [HSA_VAR:1956v2]
- New drug approvals in the USA [br08319.html] > New molecular entities and new therapeutic biological products
- New drug approvals in Europe [br08329.html] > European public assessment reports (EPAR) authorised medicine
- New drug approvals in Japan [br08318.html] > Drugs with new active ingredients
- New drug approvals in the USA, Europe and Japan [br08328.html] > Approval dates by FDA, EMA and PMDA
- Drug metabolizing enzymes and transporters [br08309.html] > Drug metabolizing enzymes
- Pharmacogenomic biomarkers [br08341.html] > Somatic variations in targeted cancer therapies

[Comment]
- Therapeutic category: 4291
- ATC code: L01EB02
- Chemical structure group: DG00711
- Product (DG00711): D04023<JP/US>

[Cross-references]
- CAS: 183319-69-9
- PubChem: 17398007
- LigandBox: D04023
